An enzyme

Reaction:
* an n-alkanal + NADP+ = an alk-2-enal + NADPH + H+

Reactions in KEGG:
* n-Alkanal + NADP+ <=> Alk-2-enal + NADPH + H+ (R07350)

Substrates:
* n-alkanal; NADP+

Products:
* alk-2-enal; NADPH; H+

This enzyme is 2-alkenal reductase (NADP+).
EC 1.3.1.102
Class: Oxidoreductases > Acting on the CH-CH group of donors > With NAD+ or NADP+ as acceptor
Systematic name: n-alkanal:NADP+ 2-oxidoreductase
Also called: NADPH-dependent alkenal/one oxidoreductase; NADPH:2-alkenal alpha,beta-hydrogenase

Comment:
* Shows highest activity with 1-nitrocyclohexene but also has significant activity with 2-methylpentenal and trans-cinnamaldehyde [3]. Involved in the detoxication of alpha,beta-unsaturated aldehydes and ketones. Has very low activity with NAD as reductant (cf. EC 1.3.1.74, 2-alkenal reductase [NAD(P)+]).

Orthologs:
* 2-alkenal reductase (NADP+) (DBR, K19825)

History:
* EC 1.3.1.102 created 2013

References:
* Hirata T et al. A 38 kDa allylic alcohol dehydrogenase from the cultured cells of Nicotiana tabacum. Phytochemistry 55:297-303 (2000) PMID:11117876
* Matsushima A et al. An enone reductase from Nicotiana tabacum: cDNA cloning, expression in Escherichia coli, and reduction of enones with the recombinant proteins. Bioorg Chem 36:23-8 (2008) PMID:17945329
* Mansell DJ et al. Biocatalytic Asymmetric Alkene Reduction: Crystal Structure and Characterization  of a Double Bond Reductase from Nicotiana tabacum. ACS Catal 3:370-379 (2013) PMID:27547488
